MNXR193707: reaction in the MetaNetX namespace

Reaction: 2 acetyl-CoA (MNXM1104266) + alpha-L-Fuc-(1->2)-beta-D-Gal-(1->3)-alpha-D-GalNAc-(1->3)-alpha-D-GalNAc-di-trans,octa-cis-undecaprenyl diphosphate (MNXM1368167) = 3,4-diacetyl-alpha-L-Fuc-(1->2)-beta-D-Gal-(1->3)-alpha-D-GalNAc-(1->3)-alpha-D-GalNAc-PP-Und (MNXM1132764) + 2 CoA (MNXM727276)
Mass and charge balanced.
Compounds:
- acetyl-CoA (MNXM1104266; chebi:57288), C23H34N7O17P3S, charge -4, SMILES CC(=O)SCCNC(=O)CCNC(=O)[C@H](O)C(C)(C)COP(=O)([O-])OP(=O)([O-])OC[C@H]1O[C@@H](N2C=NC3=C2N=CN=C3N)[C@H](O)[C@@H]1OP(=O)([O-])[O-]
- alpha-L-Fuc-(1->2)-beta-D-Gal-(1->3)-alpha-D-GalNAc-(1->3)-alpha-D-GalNAc-di-trans,octa-cis-undecaprenyl diphosphate (MNXM1368167; chebi:73991), C83H136N2O26P2, charge -2, SMILES CC(=O)N[C@H]1[C@@H](OP(=O)([O-])OP(=O)([O-])OC/C=C(/C)CC/C=C(/C)CC/C=C(/C)CC/C=C(/C)CC/C=C(/C)CC/C=C(/C)CC/C=C(/C)CC/C=C(/C)CC/C=C(\C)CC/C=C(\C)CCC=C(C)C)O[C@H](CO)[C@H](O)[C@@H]1O[C@H]1O[C@H](CO)[C@H](O)[C@H](O[C@@H]2O[C@H](CO)[C@H](O)[C@H](O)[C@H]2O[C@@H]2O[C@@H](C)[C@@H](O)[C@@H](O)[C@@H]2O)[C@H]1NC(C)=O
- 3,4-diacetyl-alpha-L-Fuc-(1->2)-beta-D-Gal-(1->3)-alpha-D-GalNAc-(1->3)-alpha-D-GalNAc-PP-Und (MNXM1132764; metacycM:CPD-24143), C87H140N2O28P2, charge -2, SMILES CC(=O)N[C@H]1[C@@H](OP(=O)([O-])OP(=O)([O-])OC/C=C(/C)CC/C=C(/C)CC/C=C(/C)CC/C=C(/C)CC/C=C(/C)CC/C=C(/C)CC/C=C(/C)CC/C=C(/C)CC/C=C(/C)CC/C=C(/C)CCC=C(C)C)O[C@H](CO)[C@H](O)[C@@H]1O[C@H]1O[C@H](CO)[C@H](O)[C@H](O[C@@H]2O[C@H](CO)[C@H](O)[C@H](O)[C@H]2O[C@@H]2O[C@@H](C)[C@@H](OC(C)=O)[C@@H](OC(C)=O)[C@@H]2O)[C@H]1NC(C)=O
- CoA (MNXM727276; chebi:57287), C21H32N7O16P3S, charge -4, SMILES CC(C)(COP(=O)([O-])OP(=O)([O-])OC[C@H]1O[C@@H](N2C=NC3=C2N=CN=C3N)[C@H](O)[C@@H]1OP(=O)([O-])[O-])[C@@H](O)C(=O)NCCC(=O)NCCS
EC numbers: 2.3.1

The same reaction in each source database:
- MetaCyc RXN-22163: alpha-L-Fuc-(1->2)-beta-D-Gal-(1->3)-alpha-D-GalNAc-(1->3)-alpha-D-GalNAc-PP-Und + 2 acetyl-CoA => 3,4-diacetyl-alpha-L-Fuc-(1->2)-beta-D-Gal-(1->3)-alpha-D-GalNAc-(1->3)-alpha-D-GalNAc-PP-Und + 2 coenzyme A
